Transport systems of one family in the Transporter Classification Database (Putative transport proteins).

Protein: GUCY2C (P25092) - Guanylyl cyclase C - Homo sapiens (Human) - 2 TMS - Cell membrane / Single-pass type I membrane protein

Protein: NPR2 (P20594) - Atrial natriuretic peptide receptor 2 - Homo sapiens (Human) - Cell membrane / Single-pass type I membrane protein

Protein: GUCY2D (Q02846) - Retinal guanylyl cyclase 1 - Homo sapiens (Human) - 2 TMS - Membrane / Single-pass type I membrane protein

Protein: NPR1 (P16066) - Atrial natriuretic peptide receptor 1 - Homo sapiens (Human) - 1 TMS - Membrane / Single-pass type I membrane protein

Protein: ADCY8 (P40145) - Adenylate cyclase type 8 - Homo sapiens (Human) - 11 TMS - Cell membrane / Multi-pass membrane protein

This is Family 9.B.478 (TC 9.B.478).